EC 4.2.1.111: 1,5-anhydro-D-fructose dehydratase (BRENDA)
Reaction: 1,5-Anhydro-D-fructose = 1,5-anhydro-4-deoxy-D-glycero-hex-3-en-2-ulose + H2O
Class: Lyases > Carbon-oxygen lyases > Hydro-lyases
Synonyms: 1,5-anhydro-D-arabino-hex-2-ulose dehydratase, 1,5-anhydro-D-fructose 4-dehydratase, 1,5-anhydro-D-fructose hydro-lyase, 1,5-anhydro-D-fructose hydrolyase, AF dehydratase, AFDH
MetaCyc pathways: glycogen degradation III (via anhydrofructose)

Yu, S.; Refdahl, C.; Lundt, I. Enzymatic description of the anhydrofructose pathway of glycogen degradation; I. Identification and purification of anhydrofructose dehydratase, ascopyrone tautomerase and alpha-1,4-glucan lyase in the fungus Anthracobia melaloma (2004), Biochim. Biophys. Acta, 1672, 120-129.
Organisms: Anthracobia melaloma
Natural substrates and products: 1,5-anhydro-D-fructose => 1,5-anhydro-4-deoxy-D-glycero-hex-3-en-2-ulose + H2O (i.e. 1,5-anhydro-D-arabino-hex-2-ulose. This enzyme catalyses one of the steps in the anhydrofructose pathway, which leads to the degradation of glycogen and starch via 1,5-anhydro-D-fructose; product: i.e.ascopyrone M)
Substrates and products: 1,5-anhydro-D-fructose => 1,5-anhydro-4-deoxy-D-glycero-hex-3-en-2-ulose + H2O (i.e. 1,5-anhydro-D-arabino-hex-2-ulose; product: i.e.ascopyrone M)
Specific activity: 1870 µmol/min/mg
Subunits: x * 98000, SDS-PAGE
Molecular weight: 98000 Da (x * 98000, SDS-PAGE); 140000 Da (gel filtration)
Names used: 1,5-anhydro-D-arabino-hex-2-ulose dehydratase; 1,5-anhydro-D-fructose 4-dehydratase; 1,5-anhydro-D-fructose hydro-lyase; 1,5-anhydro-D-fructose hydrolyase; AF dehydratase; AFDH

Yu, S.; Fiskesund, R. The anhydrofructose pathway and its possible role in stress response and signaling (2006), Biochim. Biophys. Acta, 1760, 1314-1322.
Organisms: Anthracobia melaloma, Plicaria carbonaria, Plicaria leiocarpa
Substrates and products: 1,5-anhydro-D-fructose => 1,5-anhydro-4-deoxy-D-glycero-hex-3-en-2-ulose + H2O (i.e. 1,5-anhydro-D-arabino-hex-2-ulose; product: i.e.ascopyrone M) [Anthracobia melaloma, Plicaria carbonaria, Plicaria leiocarpa]; the enzyme is inactive towards: glucosone, glucose, galactose, mannose, fructose, ribose and gamma-gluconolactone [Anthracobia melaloma]
Metals and ions: CaCl2 (requirement of alkaline earth metal ion for activity. 10 mM, around 2fold increase in activity) [Anthracobia melaloma]; MgCl2 (requirement of alkaline earth metal ion for activity. 25 mM, around 2fold increase in activity) [Anthracobia melaloma]; NaCl (0.1 mM, around 2fold increase in activity) [Anthracobia melaloma]
Inhibitors (-): EDTA (50 mM, 84% inhibition) [Anthracobia melaloma]
Subunits: dimer (2 * 98000, SDS-PAGE) [Anthracobia melaloma]
Molecular weight: 98000 Da (2 * 98000, SDS-PAGE) [Anthracobia melaloma]; 230000 Da (gel filtration) [Anthracobia melaloma]
pH optimum: 6.5 (optimal pH-range is 5.9-7.0) [Anthracobia melaloma]
pH range: 5.9-7 (optimal pH-range) [Anthracobia melaloma]
Names used: AF dehydratase [Anthracobia melaloma, Plicaria carbonaria, Plicaria leiocarpa]; AFDH [Anthracobia melaloma, Plicaria carbonaria, Plicaria leiocarpa]

Lundt, I.; Yu, S. 1,5-Anhydro-D-fructose: biocatalytic and chemical synthetic methods for the preparation, transformation and derivatization (2010), Carbohydr. Res., 345, 181-190.
Organisms: Anthracobia melaloma, Daleomyces petersii, Plicaria carbonaria, Plicaria leiocarpa
Substrates and products: 1,5-anhydro-D-fructose -> 1,5-anhydro-4-deoxy-D-glycero-hex-3-en-2-ulose + H2O (AFDH is highly specific towards 1,5-anhydro-D-fructose) [Anthracobia melaloma, Plicaria carbonaria, Plicaria leiocarpa, Daleomyces petersii]; AFDH is inactive towards D-glucose, D-galactose, D-mannose, D-fructose and D-ribose [Anthracobia melaloma, Plicaria carbonaria, Plicaria leiocarpa, Daleomyces petersii]
Metals and ions: Ca2+ (the activity increases by around 2fold in the presence of 10 mM CaCl2) [Anthracobia melaloma]; Mg2+ (the activity increases by around 2fold in the presence of 25 mM MgCl2) [Anthracobia melaloma]; Na+ (the activity increases by around 2fold in the presence of 0.1 M NaCl) [Anthracobia melaloma]
Inhibitors (-): EDTA (50 mM of EDTA inhibits AFDH activity by 84%) [Anthracobia melaloma]
pH optimum: 6.5 [Anthracobia melaloma]
pH range: 5.9-7 [Anthracobia melaloma]
Names used: AFDH [Anthracobia melaloma, Plicaria carbonaria, Plicaria leiocarpa, Daleomyces petersii]